Candidate Homo sapiens genes, from OCR of the figure and alias matching: TRAF3, TAB2, TRAF1

Caption: TNFR2 signaling. TNFR2 efficiently recruits TRAF2-cIAP1/2 and TRAF1-TRAF2-cIAP1/2 complexes which allow activation of the classical NFκB pathway. TNFR2 recruitment of TRAF2-cIAP1/2 and TRAF1-TRAF2-cIAP1/2 complexes concomitantly depletes the cytosolic pool of these proteins and hinder them so to trigger degradation of the alternative NFκB pathway stimulating kinase NIK. Thus, TNFR2 also activates the alternative NFκB pathway.
Paper: TNFR1 and TNFR2 in the Control of the Life and Death Balance of Macrophages. Harald Wajant, et al. Front Cell Dev Biol. 2019;7:91. PMC6548990, F3
Pathway figure: TNFR2 signaling
